The molecular pathways controlling AB generation during aging
An aging pathway controls the TrkA to p75NTR receptor switch and amyloid β-peptide generation. Claudio Costantini, et al. EMBO J. 2006 May 3;25(9):1997-2006. PMC1456930, Figure 5

A model of the molecular pathways controlling Aβ generation during aging. Genetic and pharmacological manipulations described in the text are indicated in red or blue next to the steps in the pathway that they affect. Manipulations indicated in red inhibit signaling, while the blue manipulation amplifies signaling.

Automatic matches of the figure's words to Homo sapiens gene names (unchecked): IGF1, IGF1R, PTEN, IRS2
